GORASP2 (Homo sapiens): relations recorded in PhosphoSitePlus

GORASP2 has its phosphorylation controlled by CDK2 [PMID 11408587, 17287340, 18847512, 19413330, 19651622, 20068231 and 20 more]; MAPK1 [PMID 11408587, 11739401, 12695496, 16533948, 17182854, 17287340 and 30 more]; MAPK3 [PMID 11408587, 11739401, 12695496, 16533948, 17182854, 17287340 and 30 more].